OptFlux repository model iMA871: Biosynthesis of Glucocerebroside 2
Organism: an organism that the file does not name
1 reaction and 1 gene.

reaction | equation | compartment | EC | gene rule | PMID
952: Ceramide synthase | Octadecanoyl-CoA + Sphinganine(C19:1) -> Cerebroside 1 + Coenzyme A_C21H36N7O16P3S | cytoplasm | 2.3.1.24 | g52868 | -